30S ribosomal protein S8 (rpsH, PA4249)

Organism: Pseudomonas aeruginosa PAO1
Location: Cytoplasmic
General function: cellular protein metabolic process, translation
Specific function: structural constituent of ribosome